A compound

Properties:
  Formula: C19H27FO2
  Exact mass: 306.1995
  Mol weight: 306.41

Name of this compound: 16alpha-Fluoro-17alpha-hydroxyandrost-4-en-3-one
KEGG compound C15074

Cross-references:
  PubChem: 17396071
  ChEBI: 79594
  J-GLOBAL: J2.792.311I
